Human-GEM: Glycerolipid metabolism
Organism: Homo sapiens
76 reactions and 64 genes.

1. glycerol:NADP+ oxidoreductase (MAR00453), EC 1.1.1.1, 1.1.1.2, 1.1.1.21, 1.1.1.72
   glyceraldehyde + H+ + NADPH <-> glycerol + NADP+  (cytosol)
   Genes: AKR1B1 or AKR1A1 or ADH6 or ADH1A or ADH1B or ADH5 or AKR1B10 or ADH4 or ADH1C
   Evidence: PMID 11716357, 6753936, 6815419, 8916913, 9693960
   KEGG R01041; MetaNetX MNXR132924

2. D-Glyceraldehyde:NAD+ oxidoreductase (MAR00456), EC 1.2.1.3
   glyceraldehyde + H2O + NAD+ -> glycerate + 2 H+ + NADH  (cytosol)
   Genes: ALDH3A2 or ALDH2 or ALDH1B1 or ALDH9A1 or ALDH7A1
   Evidence: PMID 12705826, 170276, 6189823, 6285247, 8155713
   KEGG R01752; MetaNetX MNXR133059

3. glycerol:NADP+ oxidoreductase (MAR00458), EC 1.1.1.1, 1.1.1.2, 1.1.1.21, 1.1.1.72
   glycerol + NADP+ -> glyceraldehyde + H+ + NADPH  (mitochondria)
   Genes: AKR1B1 or AKR1A1 or ADH6 or ADH1A or ADH5 or AKR1B10 or ADH4 or ADH1C
   Evidence: PMID 11716357, 6753936, 6815419, 8916913, 9693960
   KEGG R01041; MetaNetX MNXR132924

4. D-Glyceraldehyde:NAD+ oxidoreductase (MAR00459), EC 1.2.1.3
   glyceraldehyde + H2O + NAD+ -> glycerate + 2 H+ + NADH  (mitochondria)
   Genes: ALDH3A2 or ALDH2 or ALDH1B1 or ALDH9A1 or ALDH7A1
   Evidence: PMID 12705826, 170276, 6189823, 6285247, 8155713
   KEGG R01752; MetaNetX MNXR133059

5. phosphatidylcholine 2-acylhydrolase (MAR00463), EC 3.1.1.4
   H2O + PC-LD pool -> 2-lysolecithin pool + H+ + fatty acid pool  (endoplasmic reticulum)
   Genes: PLA2G10 or PLA2G3 or PLA2G4C or PLA2G4A or PLA2G2D or PLA2G12A or PLA2G5 or PLA2G2F or PLA2G4D or PLB1 or PLA2G4F or PLA2G1B or PLAAT3 or PLA2G6 or PLA2G4E or PLA2G2A or PLA2G2E or PLA2G4B
   Evidence: PMID 11275266, 14744027, 7356635
   KEGG R01315

6. glycerol-3-phosphate 1-O-acyltransferase (lauroyl-CoA) (MAR00486), EC 2.3.1.15
   lauroyl-CoA + sn-glycerol-3-phosphate -> 1-acylglycerol-3P-laur + CoA  (cytosol)
   Genes: GPAM or GPAT3 or GPAT4 or GPAT2
   Evidence: PMID 12573444, 17170135, 17389595
   Rhea 35727; MetaNetX MNXR167088

7. glycerol-3-phosphate 1-O-acyltransferase (tridecanoyl-CoA) (MAR00487), EC 2.3.1.15
   sn-glycerol-3-phosphate + tridecanoyl-CoA -> 1-acylglycerol-3P-tridec + CoA  (cytosol)
   Genes: GPAM or GPAT3 or GPAT4 or GPAT2
   Evidence: PMID 12573444, 17170135, 17389595
   MetaNetX MNXR205080

8. glycerol-3-phosphate 1-O-acyltransferase (myristoyl-CoA) (MAR00488), EC 2.3.1.15
   myristoyl-CoA + sn-glycerol-3-phosphate -> 1-acylglycerol-3P-myrist + CoA  (cytosol)
   Genes: GPAM or GPAT3 or GPAT4 or GPAT2
   Evidence: PMID 12573444, 17170135, 17389595
   Rhea 35731; MetaNetX MNXR126823

9. glycerol-3-phosphate 1-O-acyltransferase ((9E)-tetradecenoyl-CoA) (MAR00489), EC 2.3.1.15
   (9E)-tetradecenoyl-CoA + sn-glycerol-3-phosphate -> 1-acylglycerol-3P-9-tetrade + CoA  (cytosol)
   Genes: GPAM or GPAT3 or GPAT4 or GPAT2
   Evidence: PMID 12573444, 17170135, 17389595
   MetaNetX MNXR205081

10. glycerol-3-phosphate 1-O-acyltransferase ((7Z)-tetradecenoyl-CoA) (MAR00490), EC 2.3.1.15
   (7Z)-tetradecenoyl-CoA + sn-glycerol-3-phosphate -> 1-acylglycerol-3P-7-tetrade + CoA  (cytosol)
   Genes: GPAM or GPAT3 or GPAT4 or GPAT2
   Evidence: PMID 12573444, 17170135, 17389595

11. glycerol-3-phosphate 1-O-acyltransferase (5-tetradecenoyl-CoA) (MAR00491), EC 2.3.1.15
   5-tetradecenoyl-CoA + sn-glycerol-3-phosphate -> 1-acylglycerol-3P-5-tetrade + CoA  (cytosol)
   Genes: GPAM or GPAT3 or GPAT4 or GPAT2
   Evidence: PMID 12573444, 17170135, 17389595
   MetaNetX MNXR205082

12. glycerol-3-phosphate 1-O-acyltransferase (pentadecanoyl-CoA) (MAR00492), EC 2.3.1.15
   pentadecanoyl-CoA + sn-glycerol-3-phosphate -> 1-acylglycerol-3P-pentade + CoA  (cytosol)
   Genes: GPAM or GPAT3 or GPAT4 or GPAT2
   Evidence: PMID 12573444, 17170135, 17389595

13. glycerol-3-phosphate 1-O-acyltransferase (palmitoyl-CoA) (MAR00493), EC 2.3.1.15
   palmitoyl-CoA + sn-glycerol-3-phosphate -> 1-acylglycerol-3P-palm + CoA  (cytosol)
   Genes: GPAM or GPAT3 or GPAT4 or GPAT2
   Evidence: PMID 12573444, 17170135, 17389595
   Rhea 35723; MetaNetX MNXR190046

14. glycerol-3-phosphate 1-O-acyltransferase (palmitoleoyl-CoA) (MAR00494), EC 2.3.1.15
   palmitoleoyl-CoA + sn-glycerol-3-phosphate -> 1-acylglycerol-3P-palmn + CoA  (cytosol)
   Genes: GPAM or GPAT3 or GPAT4 or GPAT2
   Evidence: PMID 12573444, 17170135, 17389595
   Rhea 44188; MetaNetX MNXR168470

15. glycerol-3-phosphate 1-O-acyltransferase (7-hexadecenoyl-CoA) (MAR00495), EC 2.3.1.15
   7-hexadecenoyl-CoA + sn-glycerol-3-phosphate -> 1-acylglycerol-3P-7-hexade + CoA  (cytosol)
   Genes: GPAM or GPAT3 or GPAT4 or GPAT2
   Evidence: PMID 12573444, 17170135, 17389595

16. glycerol-3-phosphate 1-O-acyltransferase (heptadecanoyl-CoA) (MAR00496), EC 2.3.1.15
   heptadecanoyl-CoA + sn-glycerol-3-phosphate -> 1-acylglycerol-3P-heptade + CoA  (cytosol)
   Genes: GPAM or GPAT3 or GPAT4 or GPAT2
   Evidence: PMID 12573444, 17170135, 17389595
   MetaNetX MNXR205085

17. glycerol-3-phosphate 1-O-acyltransferase ((10Z)-heptadecenoyl-CoA) (MAR00497), EC 2.3.1.15
   (10Z)-heptadecenoyl-CoA + sn-glycerol-3-phosphate -> 1-acylglycerol-3P-10-heptade + CoA  (cytosol)
   Genes: GPAM or GPAT3 or GPAT4 or GPAT2
   Evidence: PMID 12573444, 17170135, 17389595

18. glycerol-3-phosphate 1-O-acyltransferase (9-heptadecenoyl-CoA) (MAR00498), EC 2.3.1.15
   9-heptadecenoyl-CoA + sn-glycerol-3-phosphate -> 1-acylglycerol-3P-9-heptade + CoA  (cytosol)
   Genes: GPAM or GPAT3 or GPAT4 or GPAT2
   Evidence: PMID 12573444, 17170135, 17389595

19. glycerol-3-phosphate 1-O-acyltransferase (stearoyl-CoA) (MAR00499), EC 2.3.1.15
   sn-glycerol-3-phosphate + stearoyl-CoA -> 1-acylglycerol-3P-stea + CoA  (cytosol)
   Genes: GPAM or GPAT3 or GPAT4 or GPAT2
   Evidence: PMID 12573444, 17170135, 17389595
   Rhea 37195; MetaNetX MNXR127022

20. glycerol-3-phosphate 1-O-acyltransferase ((13Z)-octadecenoyl-CoA) (MAR00500), EC 2.3.1.15
   (13Z)-octadecenoyl-CoA + sn-glycerol-3-phosphate -> 1-acylglycerol-3P-13-octade + CoA  (cytosol)
   Genes: GPAM or GPAT3 or GPAT4 or GPAT2
   Evidence: PMID 12573444, 17170135, 17389595

21. glycerol-3-phosphate 1-O-acyltransferase (cis-vaccenoyl-CoA) (MAR00501), EC 2.3.1.15
   cis-vaccenoyl-CoA + sn-glycerol-3-phosphate -> 1-acylglycerol-3P-cis-vac + CoA  (cytosol)
   Genes: GPAM or GPAT3 or GPAT4 or GPAT2
   Evidence: PMID 12573444, 17170135, 17389595

22. glycerol-3-phosphate 1-O-acyltransferase (oleoyl-CoA) (MAR00502), EC 2.3.1.15
   oleoyl-CoA + sn-glycerol-3-phosphate -> 1-acylglycerol-3P-ol + CoA  (cytosol)
   Genes: GPAM or GPAT3 or GPAT4 or GPAT2
   Evidence: PMID 12573444, 17170135, 17389595

23. glycerol-3-phosphate 1-O-acyltransferase ((9E)-octadecenoyl-CoA) (MAR00503), EC 2.3.1.15
   (9E)-octadecenoyl-CoA + sn-glycerol-3-phosphate -> 1-acylglycerol-3P-9-octade + CoA  (cytosol)
   Genes: GPAM or GPAT3 or GPAT4 or GPAT2
   Evidence: PMID 12573444, 17170135, 17389595

24. glycerol-3-phosphate 1-O-acyltransferase ((7Z)-octadecenoyl-CoA) (MAR00504), EC 2.3.1.15
   (7Z)-octadecenoyl-CoA + sn-glycerol-3-phosphate -> 1-acylglycerol-3P-7-octade + CoA  (cytosol)
   Genes: GPAM or GPAT3 or GPAT4 or GPAT2
   Evidence: PMID 12573444, 17170135, 17389595

25. glycerol-3-phosphate 1-O-acyltransferase ((6Z,9Z)-octadecadienoyl-CoA) (MAR00505), EC 2.3.1.15
   (6Z,9Z)-octadecadienoyl-CoA + sn-glycerol-3-phosphate -> 1-acylglycerol-3P-6,9-octa + CoA  (cytosol)
   Genes: GPAM or GPAT3 or GPAT4 or GPAT2
   Evidence: PMID 12573444, 17170135, 17389595

26. glycerol-3-phosphate 1-O-acyltransferase (nonadecanoyl-CoA) (MAR00506), EC 2.3.1.15
   nonadecanoyl-CoA + sn-glycerol-3-phosphate -> 1-acylglycerol-3P-nanode + CoA  (cytosol)
   Genes: GPAM or GPAT3 or GPAT4 or GPAT2
   MetaNetX MNXR205093

27. glycerol-3-phosphate 1-O-acyltransferase (eicosanoyl-CoA) (MAR00507), EC 2.3.1.15
   eicosanoyl-CoA + sn-glycerol-3-phosphate -> 1-acylglycerol-3P-eico + CoA  (cytosol)
   Genes: GPAM or GPAT3 or GPAT4 or GPAT2
   Evidence: PMID 12573444, 17170135, 17389595
   MetaNetX MNXR205094

28. glycerol-3-phosphate 1-O-acyltransferase ((13Z)-eicosenoyl-CoA) (MAR00508), EC 2.3.1.15
   (13Z)-eicosenoyl-CoA + sn-glycerol-3-phosphate -> 1-acylglycerol-3P-13-eicose + CoA  (cytosol)
   Genes: GPAM or GPAT3 or GPAT4 or GPAT2
   Evidence: PMID 12573444, 17170135, 17389595

29. glycerol-3-phosphate 1-O-acyltransferase ((11Z)-eicosenoyl-CoA) (MAR00509), EC 2.3.1.15
   (11Z)-eicosenoyl-CoA + sn-glycerol-3-phosphate -> 1-acylglycerol-3P-11-eico + CoA  (cytosol)
   Genes: GPAM or GPAT3 or GPAT4 or GPAT2
   Evidence: PMID 12573444, 17170135, 17389595

30. glycerol-3-phosphate 1-O-acyltransferase (9-eicosenoyl-CoA) (MAR00510), EC 2.3.1.15
   9-eicosenoyl-CoA + sn-glycerol-3-phosphate -> 1-acylglycerol-3P-9-eicose + CoA  (cytosol)
   Genes: GPAM or GPAT3 or GPAT4 or GPAT2
   Evidence: PMID 12573444, 17170135, 17389595

31. glycerol-3-phosphate 1-O-acyltransferase ((8Z,11Z)-eicosadienoyl-CoA) (MAR00511), EC 2.3.1.15
   (8Z,11Z)-eicosadienoyl-CoA + sn-glycerol-3-phosphate -> 1-acylglycerol-3P-8,11-eico + CoA  (cytosol)
   Genes: GPAM or GPAT3 or GPAT4 or GPAT2
   Evidence: PMID 12573444, 17170135, 17389595

32. glycerol-3-phosphate 1-O-acyltransferase ((5Z,8Z,11Z)-eicosatrienoyl-CoA) (MAR00512), EC 2.3.1.15
   (5Z,8Z,11Z)-eicosatrienoyl-CoA + sn-glycerol-3-phosphate -> 1-acylglycerol-3P-5,8,11-eico + CoA  (cytosol)
   Genes: GPAM or GPAT3 or GPAT4 or GPAT2
   Evidence: PMID 12573444, 17170135, 17389595

33. glycerol-3-phosphate 1-O-acyltransferase (heneicosanoyl-CoA) (MAR00513), EC 2.3.1.15
   heneicosanoyl-CoA + sn-glycerol-3-phosphate -> 1-acylglycerol-3P-heneico + CoA  (cytosol)
   Genes: GPAM or GPAT3 or GPAT4 or GPAT2
   MetaNetX MNXR205099

34. glycerol-3-phosphate 1-O-acyltransferase (docosanoyl-CoA) (MAR00514), EC 2.3.1.15
   docosanoyl-CoA + sn-glycerol-3-phosphate -> 1-acylglycerol-3P-docosa + CoA  (cytosol)
   Genes: GPAM or GPAT3 or GPAT4 or GPAT2
   Evidence: PMID 12573444, 17170135, 17389595
   MetaNetX MNXR205100

35. glycerol-3-phosphate 1-O-acyltransferase ((13Z)-docosenoyl-CoA) (MAR00515), EC 2.3.1.15
   (13Z)-docosenoyl-CoA + sn-glycerol-3-phosphate -> 1-acylglycerol-3P-13-docose + CoA  (cytosol)
   Genes: GPAM or GPAT3 or GPAT4 or GPAT2
   Evidence: PMID 12573444, 17170135, 17389595

36. glycerol-3-phosphate 1-O-acyltransferase ((11Z)-docosenoyl-CoA) (MAR00516), EC 2.3.1.15
   (11Z)-docosenoyl-CoA + sn-glycerol-3-phosphate -> 1-acylglycerol-3P-11-docose + CoA  (cytosol)
   Genes: GPAM or GPAT3 or GPAT4 or GPAT2
   Evidence: PMID 12573444, 17170135, 17389595

37. glycerol-3-phosphate 1-O-acyltransferase (tricosanoyl-CoA) (MAR00517), EC 2.3.1.15
   sn-glycerol-3-phosphate + tricosanoyl-CoA -> 1-acylglycerol-3P-trico + CoA  (cytosol)
   Genes: GPAM or GPAT3 or GPAT4 or GPAT2
   Evidence: PMID 12573444, 17170135, 17389595

38. glycerol-3-phosphate 1-O-acyltransferase (tetracosanoyl-CoA) (MAR00518), EC 2.3.1.15
   sn-glycerol-3-phosphate + tetracosanoyl-CoA -> 1-acylglycerol-3P-tetraco + CoA  (cytosol)
   Genes: GPAM or GPAT3 or GPAT4 or GPAT2
   Evidence: PMID 12573444, 17170135, 17389595

39. glycerol-3-phosphate 1-O-acyltransferase ((15Z)-tetracosenoyl-CoA) (MAR00519), EC 2.3.1.15
   (15Z)-tetracosenoyl-CoA + sn-glycerol-3-phosphate -> 1-acylglycerol-3P-15-tetra + CoA  (cytosol)
   Genes: GPAM or GPAT3 or GPAT4 or GPAT2
   Evidence: PMID 12573444, 17170135, 17389595

40. glycerol-3-phosphate 1-O-acyltransferase (hexacosanoyl-CoA) (MAR00520), EC 2.3.1.15
   hexacosanoyl-CoA + sn-glycerol-3-phosphate -> 1-acylglycerol-3P-hexacosa + CoA  (cytosol)
   Genes: GPAM or GPAT3 or GPAT4 or GPAT2
   Evidence: PMID 12573444, 17170135, 17389595

41. glycerol-3-phosphate 1-O-acyltransferase (hexacosenoyl-CoA) (MAR00521), EC 2.3.1.15
   hexacosenoyl-CoA + sn-glycerol-3-phosphate -> 1-acylglycerol-3P-hexecose + CoA  (cytosol)
   Genes: GPAM or GPAT3 or GPAT4 or GPAT2
   Evidence: PMID 12573444, 17170135, 17389595

42. glycerol-3-phosphate 1-O-acyltransferase (linolenoyl-CoA) (MAR00522), EC 2.3.1.15
   linolenoyl-CoA + sn-glycerol-3-phosphate -> 1-acylglycerol-3P-linolen + CoA  (cytosol)
   Genes: GPAM or GPAT3 or GPAT4 or GPAT2
   Evidence: PMID 12573444, 17170135, 17389595

43. glycerol-3-phosphate acyltransferase ((6Z,9Z,12Z,15Z)-octadecatetraenoyl-CoA) (MAR00523), EC 2.3.1.15
   (6Z,9Z,12Z,15Z)-octadecatetraenoyl-CoA + sn-glycerol-3-phosphate -> 1-acylglycerol-3P-6,9,12,15-octa + CoA  (cytosol)
   Genes: GPAM or GPAT3 or GPAT4 or GPAT2
   Evidence: PMID 12573444, 17170135, 17389595

44. glycerol-3-phosphate 1-O-acyltransferase ((8Z,11Z,14Z,17Z)-eicosatetraenoyl-CoA) (MAR00524), EC 2.3.1.15
   (8Z,11Z,14Z,17Z)-eicosatetraenoyl-CoA + sn-glycerol-3-phosphate -> 1-acylglycerol-3P-8,11,14,17-eico + CoA  (cytosol)
   Genes: GPAM or GPAT3 or GPAT4 or GPAT2
   Evidence: PMID 12573444, 17170135, 17389595

45. glycerol-3-phosphate acyltransferase ((5Z,8Z,11Z,14Z,17Z)-eicosapentaenoyl-CoA) (MAR00525), EC 2.3.1.15
   (5Z,8Z,11Z,14Z,17Z)-eicosapentaenoyl-CoA + sn-glycerol-3-phosphate -> 1-acylglycerol-3P-5,8,11,14,17-eico + CoA  (cytosol)
   Genes: GPAM or GPAT3 or GPAT4 or GPAT2
   Evidence: PMID 12573444, 17170135, 17389595

46. glycerol-3-phosphate acyltransferase ((7Z,10Z,13Z,16Z,19Z)-docosapentaenoyl-CoA) (MAR00526), EC 2.3.1.15
   (7Z,10Z,13Z,16Z,19Z)-docosapentaenoyl-CoA + sn-glycerol-3-phosphate -> 1-acylglycerol-3P-7,10,13,16,19-docosa + CoA  (cytosol)
   Genes: GPAM or GPAT3 or GPAT4 or GPAT2
   Evidence: PMID 12573444, 17170135, 17389595

47. glycerol-3-phosphate acyltransferase ((9Z,12Z,15Z,18Z,21Z)-tetracosapentaenoyl-CoA) (MAR00527), EC 2.3.1.15
   (9Z,12Z,15Z,18Z,21Z)-tetracosapentaenoyl-CoA + sn-glycerol-3-phosphate -> 1-acylglycerol-3P-9,12,15,18,21-tetra + CoA  (cytosol)
   Genes: GPAM or GPAT3 or GPAT4 or GPAT2
   Evidence: PMID 12573444, 17170135, 17389595

48. glycerol-3-phosphate acyltransferase ((6Z,9Z,12Z,15Z,18Z,21Z)-tetracosahexaenoyl-CoA) (MAR00528), EC 2.3.1.15
   (6Z,9Z,12Z,15Z,18Z,21Z)-tetracosahexaenoyl-CoA + sn-glycerol-3-phosphate -> 1-acylglycerol-3P-6,9,12,15,18,21-tetra + CoA  (cytosol)
   Genes: GPAM or GPAT3 or GPAT4 or GPAT2
   Evidence: PMID 12573444, 17170135, 17389595

49. glycerol-3-phosphate acyltransferase ((4Z,7Z,10Z,13Z,16Z,19Z)-docosahexaenoyl-CoA) (MAR00529), EC 2.3.1.15
   (4Z,7Z,10Z,13Z,16Z,19Z)-docosahexaenoyl-CoA + sn-glycerol-3-phosphate -> 1-acylglycerol-3P-4,7,10,13,16,19-doco + CoA  (cytosol)
   Genes: GPAM or GPAT3 or GPAT4 or GPAT2
   Evidence: PMID 12573444, 17170135, 17389595

50. glycerol-3-phosphate 1-O-acyltransferase ((11Z,14Z,17Z)-eicosatrienoyl-CoA) (MAR00530), EC 2.3.1.15
   (11Z,14Z,17Z)-eicosatrienoyl-CoA + sn-glycerol-3-phosphate -> 1-acylglycerol-3P-11,14,17-eico + CoA  (cytosol)
   Genes: GPAM or GPAT3 or GPAT4 or GPAT2
   Evidence: PMID 12573444, 17170135, 17389595

51. glycerol-3-phosphate 1-O-acyltransferase (13,16,19-docosatrienoyl-CoA) (MAR00531), EC 2.3.1.15
   13,16,19-docosatrienoyl-CoA + sn-glycerol-3-phosphate -> 1-acylglycerol-3P-13,16,19-doco + CoA  (cytosol)
   Genes: GPAM or GPAT3 or GPAT4 or GPAT2
   Evidence: PMID 12573444, 17170135, 17389595

52. glycerol-3-phosphate 1-O-acyltransferase (10,13,16,19-docosatetraenoyl-CoA) (MAR00532), EC 2.3.1.15
   10,13,16,19-docosatetraenoyl-CoA + sn-glycerol-3-phosphate -> 1-acylglycerol-3P-10,13,16,19-doco + CoA  (cytosol)
   Genes: GPAM or GPAT3 or GPAT4 or GPAT2
   Evidence: PMID 12573444, 17170135, 17389595

53. glycerol-3-phosphate 1-O-acyltransferase (12,15,18,21-tetracosatetraenoyl-CoA) (MAR00533), EC 2.3.1.15
   12,15,18,21-tetracosatetraenoyl-CoA + sn-glycerol-3-phosphate -> 1-acylglycerol-3P-12,15,18,21-tetra + CoA  (cytosol)
   Genes: GPAM or GPAT3 or GPAT4 or GPAT2
   Evidence: PMID 12573444, 17170135, 17389595

54. glycerol-3-phosphate 1-O-acyltransferase (linoleoyl-CoA) (MAR00534), EC 2.3.1.15
   linoleoyl-CoA + sn-glycerol-3-phosphate -> 1-acylglycerol-3P-lin + CoA  (cytosol)
   Genes: GPAM or GPAT3 or GPAT4 or GPAT2
   Evidence: PMID 12573444, 17170135, 17389595
   Rhea 37203; MetaNetX MNXR167286

55. glycerol-3-phosphate 1-O-acyltransferase (gamma-linolenoyl-CoA) (MAR00535), EC 2.3.1.15
   gamma-linolenoyl-CoA + sn-glycerol-3-phosphate -> 1-acylglycerol-3P-gamma-lin + CoA  (cytosol)
   Genes: GPAM or GPAT3 or GPAT4 or GPAT2
   Evidence: PMID 12573444, 17170135, 17389595
   MetaNetX MNXR205117

56. glycerol-3-phosphate 1-O-acyltransferase (dihomo-gamma-linolenoyl-CoA) (MAR00536), EC 2.3.1.15
   dihomo-gamma-linolenoyl-CoA + sn-glycerol-3-phosphate -> 1-acylglycerol-3P-dihomo-gamma + CoA  (cytosol)
   Genes: GPAM or GPAT3 or GPAT4 or GPAT2
   Evidence: PMID 12573444, 17170135, 17389595

57. glycerol-3-phosphate 1-O-acyltransferase (arachidonyl-CoA) (MAR00537), EC 2.3.1.15
   arachidonoyl-CoA + sn-glycerol-3-phosphate -> 1-acylglycerol-3P-arach + CoA  (cytosol)
   Genes: GPAM or GPAT3 or GPAT4 or GPAT2
   Evidence: PMID 12573444, 17170135, 17389595
   Rhea 37463; MetaNetX MNXR167314

58. glycerol-3-phosphate 1-O-acyltransferase ((7Z,10Z,13Z,16Z)-docosatetraenoyl-CoA) (MAR00538), EC 2.3.1.15
   (7Z,10Z,13Z,16Z)-docosatetraenoyl-CoA + sn-glycerol-3-phosphate -> 1-acylglycerol-3P-7,10,13,16-docosa + CoA  (cytosol)
   Genes: GPAM or GPAT3 or GPAT4 or GPAT2
   Evidence: PMID 12573444, 17170135, 17389595

59. glycerol-3-phosphate acyltransferase ((9Z,12Z,15Z,18Z)-tetracosatetraenoyl-CoA) (MAR00539), EC 2.3.1.15
   (9Z,12Z,15Z,18Z)-tetracosatetraenoyl-CoA + sn-glycerol-3-phosphate -> 1-acylglycerol-3P-9,12,15,18-tetraco + CoA  (cytosol)
   Genes: GPAM or GPAT3 or GPAT4 or GPAT2
   Evidence: PMID 12573444, 17170135, 17389595

60. glycerol-3-phosphate acyltransferase ((6Z,9Z,12Z,15Z,18Z)-tetracosapentaenoyl-CoA) (MAR00540), EC 2.3.1.15
   (6Z,9Z,12Z,15Z,18Z)-tetracosapentaenoyl-CoA + sn-glycerol-3-phosphate -> 1-acylglycerol-3P-6,9,12,15,18-tetraco + CoA  (cytosol)
   Genes: GPAM or GPAT3 or GPAT4 or GPAT2
   Evidence: PMID 12573444, 17170135, 17389595

61. glycerol-3-phosphate acyltransferase ((4Z,7Z,10Z,13Z,16Z)-docosapentaenoyl-CoA) (MAR00541), EC 2.3.1.15
   (4Z,7Z,10Z,13Z,16Z)-docosapentaenoyl-CoA + sn-glycerol-3-phosphate -> 1-acylglycerol-3P-4,7,10,13,16-docosa + CoA  (cytosol)
   Genes: GPAM or GPAT3 or GPAT4 or GPAT2
   Evidence: PMID 12573444, 17170135, 17389595

62. glycerol-3-phosphate 1-O-acyltransferase ((11Z,14Z)-eicosadienoyl-CoA) (MAR00542), EC 2.3.1.15
   (11Z,14Z)-eicosadienoyl-CoA + sn-glycerol-3-phosphate -> 1-acylglycerol-3P-11,14-eicosa + CoA  (cytosol)
   Genes: GPAM or GPAT3 or GPAT4 or GPAT2
   Evidence: PMID 12573444, 17170135, 17389595
   MetaNetX MNXR205122

63. glycerol-3-phosphate 1-O-acyltransferase ((13Z,16Z)-docosadienoyl-CoA) (MAR00543), EC 2.3.1.15
   (13Z,16Z)-docosadienoyl-CoA + sn-glycerol-3-phosphate -> 1-acylglycerol-3P-13,16-docosa + CoA  (cytosol)
   Genes: GPAM or GPAT3 or GPAT4 or GPAT2
   Evidence: PMID 12573444, 17170135, 17389595

64. glycerol-3-phosphate 1-O-acyltransferase (10,13,16-docosatrienoyl-CoA) (MAR00544), EC 2.3.1.15
   10,13,16-docosatrienoyl-CoA + sn-glycerol-3-phosphate -> 1-acylglycerol-3P-10,13,16-docosa + CoA  (cytosol)
   Genes: GPAM or GPAT3 or GPAT4 or GPAT2
   Evidence: PMID 12573444, 17170135, 17389595

65. ATP:acylglycerol 3-phosphotransferase (MAR00673), EC 2.7.1.94
   1-acylglycerol-LD-TG1 pool + ATP -> ADP + H+ + 1-acylglycerol-3P pool  (cytosol)
   Genes: AGK
   KEGG R02757

66. acyl-CoA:1-acyl-sn-glycerol-3-phosphate 2-O-acyltransferase (MAR00588), EC 2.3.1.51
   1-acylglycerol-3P pool + acyl-CoA pool -> CoA + phosphatidate-LD-TAG pool  (cytosol)
   Genes: ABHD5 or AGPAT4 or MBOAT2 or AGPAT5 or AGPAT3 or AGPAT2 or MBOAT1 or LCLAT1 or AGPAT1
   Evidence: PMID 16620771
   KEGG R02241

67. 1,2-diacyl-sn-glycerol 3-phosphate phosphohydrolase (MAR00596), EC 3.1.3.4
   H2O + phosphatidate-LD-TAG pool -> 1,2-diacylglycerol-LD-TAG pool + Pi  (cytosol)
   Genes: PLPP1 or LPIN2 or PLPPR2 or PLPPR4 or PLPPR3 or LPIN3 or LPIN1 or PLPP2 or PLPP5 or PLPP3 or PLPP4
   Evidence: PMID 15258914, 8403799
   KEGG R02239

68. ATP:acylglycerol 3-phosphotransferase (MAR00674), EC 2.7.1.94
   1-acylglycerol-LD-PC pool + ATP -> ADP + H+ + 1-acylglycerol-3P pool  (cytosol)
   Genes: AGK
   KEGG R02757

69. ATP:acylglycerol 3-phosphotransferase (MAR00675), EC 2.7.1.94
   1-acylglycerol-LD-PE pool + ATP -> ADP + H+ + 1-acylglycerol-3P pool  (cytosol)
   Genes: AGK
   KEGG R02757

70. ATP:acylglycerol 3-phosphotransferase (MAR00676), EC 2.7.1.94
   1-acylglycerol-LD-PS pool + ATP -> ADP + H+ + 1-acylglycerol-3P pool  (cytosol)
   Genes: AGK
   KEGG R02757

71. ATP:acylglycerol 3-phosphotransferase (MAR00677), EC 2.7.1.94
   1-acylglycerol-LD-PI pool + ATP -> ADP + H+ + 1-acylglycerol-3P pool  (cytosol)
   Genes: AGK
   KEGG R02757

72. ATP:acylglycerol 3-phosphotransferase (MAR00678), EC 2.7.1.94
   1-acylglycerol-LD-SM pool + ATP -> ADP + H+ + 1-acylglycerol-3P pool  (cytosol)
   Genes: AGK
   KEGG R02757

73. ethanolamine-phosphate phosphate-lyase (deaminating (MAR04296), EC 4.2.3.2
   ethanolamine-phosphate + H2O -> acetaldehyde + H+ + NH3 + Pi  (cytosol)
   Genes: ETNPPL
   Evidence: PMID 5498429
   Rhea 17890; KEGG R00748; MetaNetX MNXR105311

74. Glycerone phosphate phosphohydrolase (MAR04390), EC 3.1.3.1
   DHAP + H2O <-> glycerone + Pi  (extracellular)
   Genes: ALPL or ALPP or ALPG or ALPI
   Evidence: PMID 1730777, 3042787
   Rhea 51728; KEGG R01010; MetaNetX MNXR95764

75. phosphatidylcholine 2-acylhydrolase (MAR05254), EC 3.1.1.4
   H2O + PC-LD pool -> 2-lysolecithin pool + H+ + fatty acid pool  (lysosome)
   Genes: PLA2G10 or PLA2G3 or PLA2G4C or PLA2G4A or PLA2G2D or PLA2G12A or PLA2G5 or PLA2G2F or PLA2G4D or PLB1 or PLA2G4F or PLA2G1B or PLAAT3 or PLA2G6 or PLA2G4E or PLA2G2A or PLA2G2E or PLA2G4B
   Evidence: PMID 11275266, 14744027, 7356635
   KEGG R01315

76. CDPethanolamine:1-alkyl-2-acylglycerol ethanolaminephosphotransferase (MAR07599), EC 2.7.8.1
   1-alkyl-2-acylglycerol + CDP-ethanolamine -> 1-alkyl-2-acylglycerophosphoethanolamine + CMP + H+  (cytosol)
   Genes: CEPT1 or SELENOI
   KEGG R06364; MetaNetX MNXR149544

Genes: AKR1B1, AKR1A1, ADH6, ADH1A, ADH1B, ADH5, AKR1B10, ADH4, ADH1C, ALDH3A2, ALDH2, ALDH1B1, ALDH9A1, ALDH7A1, PLA2G10, PLA2G3, PLA2G4C, PLA2G4A, PLA2G2D, PLA2G12A, PLA2G5, PLA2G2F, PLA2G4D, PLB1, PLA2G4F, PLA2G1B, PLAAT3, PLA2G6, PLA2G4E, PLA2G2A, PLA2G2E, PLA2G4B, GPAM, GPAT3, GPAT4, GPAT2, ABHD5, AGPAT4, MBOAT2, AGPAT5, AGPAT3, AGPAT2, MBOAT1, LCLAT1, AGPAT1, PLPP1, LPIN2, PLPPR2, PLPPR4, PLPPR3, LPIN3, LPIN1, PLPP2, PLPP5, PLPP3, PLPP4, AGK, ETNPPL, ALPL, ALPP, ALPG, ALPI, CEPT1, SELENOI